Monocyte differentiation antigen CD14 (CD14, UniProt P08571)

Organism: Homo sapiens

Function
Coreceptor for bacterial lipopolysaccharide (PubMed:1698311, PubMed:23264655). In concert with LBP, binds to monomeric lipopolysaccharide and delivers it to the LY96/TLR4 complex, thereby mediating the innate immune response to bacterial lipopolysaccharide (LPS) (PubMed:20133493, PubMed:23264655). Acts via MyD88, TIRAP and TRAF6, leading to NF-kappa-B activation, cytokine secretion and the inflammatory response (PubMed:8612135). Acts as a coreceptor for TLR2:TLR6 heterodimer in response to diacylated lipopeptides and for TLR2:TLR1 heterodimer in response to triacylated lipopeptides, these clusters trigger signaling from the cell surface and subsequently are targeted to the Golgi in a lipid-raft dependent pathway (PubMed:16880211). Binds electronegative LDL (LDL(-)) and mediates the cytokine release induced by LDL(-) (PubMed:23880187).

Regulation
Monocyte differentiation antigen CD14 activates (+) TLR2 MYD88 IRAK Complex
Monocyte differentiation antigen CD14 activates (+) TLR4, MD-2, TIRAP, TOLLIP, PKR, MYD88, IRAK complex
Liproproteins activates (+) Monocyte differentiation antigen CD14
Monocyte differentiation antigen CD14 activates (+) TLR2,6
Monocyte differentiation antigen CD14 activates (+) TLR1,2
LPS core activates (+) Monocyte differentiation antigen CD14
Monocyte differentiation antigen CD14 activates (+) [Toll-like receptor 4:Lymphocyte antigen 96]